Reaction: acetate (MNXM26) + carboxyacetyl-[acyl-carrier protein] (MNXM731937) = Acetyl-[acyl-carrier protein] (MNXM727673) + malonate (MNXM730881)
Not balanced or not checked.

The same reaction in each source database:
- KEGG: Acetyl-[acyl-carrier protein] + Malonate <=> Malonyl-[acyl-carrier protein] + Acetate

Names: acetyl-[acyl-carrier-protein]: malonate S-[acyl-carrier-protein]transferase; acetyl-S-ACP:malonate ACP transferase
EC numbers: 2.3.1.187 (acetyl-S-ACP:malonate ACP transferase)
Source identifiers: KEGG R08944
MetaNetX MNXR145495
